9,10-EOD (cpd25376) in ModelSEED biochemistry

formula C18H29O3, charge -1, mass 294.0; SMILES CCCCC/C=C\C=C1/OC1CCCCCCCC(=O)[O-]; InChIKey LVVCDOSOKGYQFY-XCRWTIQCSA-M

Synonyms: 9,10-epoxy-10,12Z-octadecadienoate; 9,10-epoxy-10,12Z-octadecadienoic acid

MetaCyc CPD-8681

Formed in:
- 9(S)-HPOD => H2O + 9,10-EOD (rxn24961)
- 10-oxo-9-hydroxy-12Z-octadecenoic acid => H2O + 9,10-EOD (rxn24962)